EC 1.1.1.41: isocitrate dehydrogenase (NAD+) (BRENDA) (part 5 of 6)

Protein in Escherichia coli: studied in [Hurley 1996, Rodriguez-Arnedo 2005, Kalinina 2006, Armingol 2018]
Natural substrates and products in Escherichia coli: isocitrate + NAD+ -> 2-oxoglutarate + CO2 + NADH + H+ [Hurley 1996, Armingol 2018]
Substrates and products in Escherichia coli: isocitrate + NADP+ <=> 2-oxoglutarate + CO2 + NADPH + H+ [Hurley 1996]; D-isocitrate + NAD+ -> 2-oxoglutarate + CO2 + NADH [Kalinina 2006]
Cofactors in Escherichia coli: NAD+ [Hurley 1996, Kalinina 2006, Armingol 2018]; NADP+ [Hurley 1996]
Metals and ions in Escherichia coli: Mg2+ (5 mM used in assay conditions) [Armingol 2018]
KM in Escherichia coli: 0.017 mM for NADP+ (wild type) [Hurley 1996]; 0.099 mM for NAD+ (7-fold mutant) [Hurley 1996]; 4.7 mM for NAD+ (wild type) [Hurley 1996]; 5.8 mM for NADP+ (7-fold mutant) [Hurley 1996]
Function in Escherichia coli: physiological function (the cofactor swapping of the enzyme from NADPH to NADH decreases the biomass yield of Escherichia coli on acetate) [Armingol 2018]
Source tissue in Escherichia coli: culture condition:acetate-grown cell [Armingol 2018]
Variants in Escherichia coli: C201M/C332Y/K344D/Y345I/V351A/Y391K/R395S (converts the cofactor specificity from 7000-fold preference of NADP+ to a 200-fold preference of NAD+) [Hurley 1996]
Crystal structure in Escherichia coli: crystallization in artificial mother liquor supplemented with 100 mM NAD+ [Hurley 1996]
Cloning in Escherichia coli: expressed in Escherichia coli [Armingol 2018]
Names used in Escherichia coli: IDH [Rodriguez-Arnedo 2005, Kalinina 2006]; NAD+-specific isocitrate dehydrogenase [Rodriguez-Arnedo 2005]; isocitrate dehydrogenase [Kalinina 2006]; NAD-dependent isocitrate dehydrogenase [Kalinina 2006]; NAD+-dependent ICDH [Armingol 2018]; NAD+-specific ICDH [Armingol 2018]

Protein in Mus musculus: Idh3a (Q9D6R2) [Yang 2014]
Natural substrates and products in Mus musculus: isocitrate + NAD+ -> 2-oxoglutarate + CO2 + NADH + H+ [Yang 2014]
Cofactors in Mus musculus: NAD+ [Yang 2014]
Function in Mus musculus: malfunction (overexpression of IDH3alpha increases the phosphorylation level of Akt (protein kinase B) and neutralizes the cellular toxicity induced by aflatoxin B1 (AFB1) or H2O2 and apoptosis induced by AFB1, while the reduced expression of IDH3alpha by siRNA decreases the phosphorylation, indicating that IDH3alpha plays important roles in the oxidative stress-induced PI3K/Akt pathway. AFB1 treatment can increase the expression of IDH3alpha, and the activated PI3K/Akt pathway by IDH3alpha eventually neutralizes the apoptosis induced by AFB1) [Yang 2014]; physiological function (IDH3alpha increases the phosphorylation level and activation of Akt (protein kinase B)) [Yang 2014]
Expression in Mus musculus: up-regulated (aflatoxin B1, AFB1, upregulates the enzyme in vivo and in vitro, in cells and in the process of AFB1-induced liver lesion) [Yang 2014]
Localisation in Mus musculus: mitochondrion [Yang 2014]
Source tissue in Mus musculus: brain [Yang 2014]; heart [Yang 2014]; kidney [Yang 2014]; liver [Yang 2014]; lung [Yang 2014]; ubiquitous tissue specific expression of isocitrate dehydrogenase 3alpha subunit [Yang 2014]; skeletal muscle [Yang 2014]; small intestine [Yang 2014]; spleen [Yang 2014]
Variants in Mus musculus: enzyme overexpression, or enzyme downregulation by siRNA [Yang 2014]
Cloning in Mus musculus: IDH3alpha, DNA and amino acid sequence analysis and comparison [Yang 2014]
Names used in Mus musculus: IDH3alpha [Yang 2014]; isocitrate dehydrogenase 3alpha subunit [Yang 2014]; NAD+-dependent isocitrate dehydrogenase 3 [Yang 2014]

Protein in Pyrococcus horikoshii: studied in [Miyazaki 2005]
Substrates and products in Pyrococcus horikoshii: D-homoisocitrate + NAD+ -> ? + NADH [Miyazaki 2005]; D-isocitrate + NAD+ -> 2-oxoglutarate + CO2 + NADH [Miyazaki 2005]; isocitrate + NAD+ <=> 2-oxoglutarate + CO2 + NADH + H+ [Miyazaki 2005]
Cofactors in Pyrococcus horikoshii: NAD+ (1 mM) [Miyazaki 2005]
Metals and ions in Pyrococcus horikoshii: K+ [Miyazaki 2005]; Mn2+ [Miyazaki 2005]
KM in Pyrococcus horikoshii: 0.0164 mM for isocitrate (6fold His-tagged enzyme, at 70°C in 50 mM N-2-hydroxyethylpiperadine-N0-2-ethanesulfonate-NaOH (pH 7.8), 0.2 M KCl, 0.2 mM MnCl2, 1mM NAD+) [Miyazaki 2005]; 0.0183 mM for homoisocitrate (6fold His-tagged enzyme, at 70°C in 50 mM N-2-hydroxyethylpiperadine-N0-2-ethanesulfonate-NaOH (pH 7.8), 0.2 M KCl, 0.2 mM MnCl2, 1mM NAD+) [Miyazaki 2005]; 0.0771 mM for NAD+ (6fold His-tagged enzyme, at 70°C in 50 mM N-2-hydroxyethylpiperadine-N0-2-ethanesulfonate-NaOH (pH 7.8), 0.2 M KCl, 0.2 mM MnCl2) [Miyazaki 2005]
kcat in Pyrococcus horikoshii: 13.7 s-1 for homoisocitrate (6fold His-tagged enzyme, at 70°C in 50 mM N-2-hydroxyethylpiperadine-N0-2-ethanesulfonate-NaOH (pH 7.8), 0.2 M KCl, 0.2 mM MnCl2, 1 mM NAD+) [Miyazaki 2005]; 14.8 s-1 for isocitrate (6fold His-tagged enzyme, at 70°C in 50 mM N-2-hydroxyethylpiperadine-N0-2-ethanesulfonate-NaOH (pH 7.8), 0.2 M KCl, 0.2 mM MnCl2, 1 mM NAD+) [Miyazaki 2005]; 21.8 s-1 for NAD+ (6fold His-tagged enzyme, at 70°C in 50 mM N-2-hydroxyethylpiperadine-N0-2-ethanesulfonate-NaOH (pH 7.8), 0.2 M KCl, 0.2 mM MnCl2) [Miyazaki 2005]
Specific activity in Pyrococcus horikoshii: no activity on 3-isopropylmalate [Miyazaki 2005]
Cloning in Pyrococcus horikoshii: expressed in Escherichia coli strain BL21-CodonPlus (DE3)-RIL [Miyazaki 2005]
Purification in Pyrococcus horikoshii: Hi-Trap chelating HP column chromatography [Miyazaki 2005]
Renaturation in Pyrococcus horikoshii: using N-lauroylsarcosine to 0.3% v/v [Miyazaki 2005]
Names used in Pyrococcus horikoshii: beta-decarboxylating dehydrogenase [Miyazaki 2005]; isocitrate-homoisocitrate dehydrogenase [Miyazaki 2005]; PH1722 [Miyazaki 2005]

Protein in Azotobacter vinelandii: studied in [Watanabe 2005]
Substrates and products in Azotobacter vinelandii: D-isocitrate + NAD+ <=> 2-oxoglutarate + CO2 + NADH [Watanabe 2005]; isocitrate + NADP+ <=> 2-oxoglutarate + CO2 + NADPH + H+ [Watanabe 2005]
Cofactors in Azotobacter vinelandii: NADP+ [Watanabe 2005]
Metals and ions in Azotobacter vinelandii: Mg2+ [Watanabe 2005]; Mn2+ [Watanabe 2005]
KM in Azotobacter vinelandii: 5.8 mM for NADP+ [Watanabe 2005]; 7.9 mM for D-isocitrate [Watanabe 2005]
kcat in Azotobacter vinelandii: 73 s-1 for D-isocitrate [Watanabe 2005]; 92.6 s-1 for NADP+ [Watanabe 2005]
Specific activity in Azotobacter vinelandii: 75.5 µmol/min/mg (with 0.12 mM NADP+ and 2 mM D-isocitrate) [Watanabe 2005]
Subunits in Azotobacter vinelandii: monomer (1 * 80000, SDS-PAGE) [Watanabe 2005]
Molecular weight in Azotobacter vinelandii: 80000 Da (1 * 80000, SDS-PAGE) [Watanabe 2005]
Temperature optimum in Azotobacter vinelandii: 47.5 °C [Watanabe 2005]
Cloning in Azotobacter vinelandii: expressed in Escherichia coli [Watanabe 2005]
Purification in Azotobacter vinelandii: Ni2+-affinity chromatography [Watanabe 2005]
Names used in Azotobacter vinelandii: IDH [Watanabe 2005]; isocitrate dehydrogenase [Watanabe 2005]; NAD(P)+-dependent isocitrate dehydrogenase [Watanabe 2005]

Protein in Colwellia maris: studied in [Watanabe 2005]
Substrates and products in Colwellia maris: D-isocitrate + NAD+ <=> 2-oxoglutarate + CO2 + NADH [Watanabe 2005]; isocitrate + NADP+ <=> 2-oxoglutarate + CO2 + NADPH + H+ [Watanabe 2005]
Cofactors in Colwellia maris: NADP+ [Watanabe 2005]
Metals and ions in Colwellia maris: Mg2+ [Watanabe 2005]; Mn2+ [Watanabe 2005]
KM in Colwellia maris: 6.9 mM for NADP+ [Watanabe 2005]; 62.2 mM for D-isocitrate [Watanabe 2005]
kcat in Colwellia maris: 57.5 s-1 for D-isocitrate [Watanabe 2005]; 61.3 s-1 for NADP+ [Watanabe 2005]
Specific activity in Colwellia maris: 50.5 µmol/min/mg (with 0.12 mM NADP+ and 2 mM D-isocitrate) [Watanabe 2005]
Subunits in Colwellia maris: monomer (1 * 80000, SDS-PAGE) [Watanabe 2005]
Molecular weight in Colwellia maris: 80000 Da (1 * 80000, SDS-PAGE) [Watanabe 2005]
Temperature optimum in Colwellia maris: 25 °C [Watanabe 2005]
Cloning in Colwellia maris: expressed in Escherichia coli [Watanabe 2005]
Purification in Colwellia maris: Ni2+-affinity chromatography [Watanabe 2005]
Names used in Colwellia maris: IDH [Watanabe 2005]; isocitrate dehydrogenase [Watanabe 2005]; NAD(P)+-dependent isocitrate dehydrogenase [Watanabe 2005]

Protein in Campylobacter curvus: A0A0M4S9Q1 [Wang 2015]
Natural substrates and products in Campylobacter curvus: isocitrate + NAD+ -> 2-oxoglutarate + CO2 + NADH + H+ [Wang 2015]
Substrates and products in Campylobacter curvus: isocitrate + NADP+ -> 2-oxoglutarate + CO2 + NADPH + H+ (very low activity) [Wang 2015]
Cofactors in Campylobacter curvus: NAD+ (specific for, the enzyme displays 37fold preference for NAD+ over NADP+) [Wang 2015]
Metals and ions in Campylobacter curvus: divalent cations are required for activity [Wang 2015]
KM in Campylobacter curvus: 0.0742 mM for NAD+ (pH 75, 25°C, recombinant His6-tagged enzyme) [Wang 2015]; 0.476 mM for NADP+ (pH 75, 25°C, recombinant His6-tagged enzyme) [Wang 2015]
kcat in Campylobacter curvus: 2 s-1 for NADP+ (pH 75, 25°C, recombinant His6-tagged enzyme) [Wang 2015]; 10.8 s-1 for NAD+ (pH 75, 25°C, recombinant His6-tagged enzyme) [Wang 2015]
kcat/KM in Campylobacter curvus: 4 mM-1 s-1 for NADP+ (pH 75, 25°C, recombinant His6-tagged enzyme) [Wang 2015]; 146 mM-1 s-1 for NAD+ (pH 75, 25°C, recombinant His6-tagged enzyme) [Wang 2015]
Function in Campylobacter curvus: evolution (evolutionary relationships of IDHs, overview. The enzyme belongs to the IDH enzyme family and the subclade of monomeric enzymes) [Wang 2015]; metabolism (NAD-IDH is a key enzyme in the tricarboxylic acid cycle. It catalyzes the oxidative decarboxylation of isocitrate to 2-oxoglutarate and CO2, which is accompanied by the reduction of NAD+ to NADH. The IDH reaction provides organisms with not only energy but also biosynthetic precursors, such as 2-oxoglutarate, for metabolism) [Wang 2015]
Subunits in Campylobacter curvus: monomer [Wang 2015]
pH optimum in Campylobacter curvus: 7.5 (assay at) [Wang 2015]
Temperature optimum in Campylobacter curvus: 25 °C (assay at) [Wang 2015]
Cloning in Campylobacter curvus: gene icd, sequence comparisons and phylogenetic analysis [Wang 2015]
Names used in Campylobacter curvus: CcIDH [Wang 2015]; monomeric NAD-IDH [Wang 2015]

Protein in Micromonas commoda: IDHP (C1E5X2) [Wang 2015]
Natural substrates and products in Micromonas commoda: isocitrate + NAD+ -> 2-oxoglutarate + CO2 + NADH + H+ [Wang 2015]
Substrates and products in Micromonas commoda: isocitrate + NADP+ -> 2-oxoglutarate + CO2 + NADPH + H+ (very low activity) [Wang 2015]
Cofactors in Micromonas commoda: NAD+ (specific for, the enzyme displays 224fold preference for NAD+ over NADP+) [Wang 2015]
Metals and ions in Micromonas commoda: divalent cations are required for activity [Wang 2015]
KM in Micromonas commoda: 0.126 mM for NAD+ (pH 75, 25°C, recombinant His6-tagged enzyme) [Wang 2015]; 1.827 mM for NADP+ (pH 75, 25°C, recombinant His6-tagged enzyme) [Wang 2015]
kcat in Micromonas commoda: 1.4 s-1 for NADP+ (pH 75, 25°C, recombinant His6-tagged enzyme) [Wang 2015]; 22.5 s-1 for NAD+ (pH 75, 25°C, recombinant His6-tagged enzyme) [Wang 2015]
kcat/KM in Micromonas commoda: 0.8 mM-1 s-1 for NADP+ (pH 75, 25°C, recombinant His6-tagged enzyme) [Wang 2015]; 179 mM-1 s-1 for NAD+ (pH 75, 25°C, recombinant His6-tagged enzyme) [Wang 2015]
Function in Micromonas commoda: evolution (evolutionary relationships of IDHs, phylogenetic analysis, overview. The enzyme belongs to the IDH enzyme family and the subclade of type II homodimeric enzymes) [Wang 2015]; metabolism (NAD-IDH is a key enzyme in the tricarboxylic acid cycle. It catalyzes the oxidative decarboxylation of isocitrate to 2-oxoglutarate and CO2, which is accompanied by the reduction of NAD+ to NADH. The IDH reaction provides organisms with not only energy but also biosynthetic precursors, such as 2-oxoglutarate, for metabolism) [Wang 2015]
Subunits in Micromonas commoda: homodimer [Wang 2015]
pH optimum in Micromonas commoda: 7.5 (assay at) [Wang 2015]
Temperature optimum in Micromonas commoda: 25 °C (assay at) [Wang 2015]
Cloning in Micromonas commoda: gene IDHP, sequence comparisons and phylogenetic analysis [Wang 2015]
Names used in Micromonas commoda: MiIDH [Wang 2015]; type II homodimeric NAD-IDH [Wang 2015]

Protein in Zea mays: studied in [Pinheiro de Carvalho 2003, Zhang 2010]
Natural substrates and products in Zea mays: isocitrate + NAD+ -> 2-oxoglutarate + CO2 + NADH + H+ [Pinheiro de Carvalho 2003]; isocitrate + NAD+ -> 2-oxoglutarate + NADH + H+ + CO2 [Zhang 2010]
Cofactors in Zea mays: NAD+ (specific for) [Pinheiro de Carvalho 2003]; NAD+ [Zhang 2010]
Activators (+) in Zea mays: enzyme is not affected by gamma-aminobutyric acid [Pinheiro de Carvalho 2003]
Inhibitors (-) in Zea mays: enzyme is not affected by gamma-aminobutyric acid and glutamate [Pinheiro de Carvalho 2003]; succinate (slight inhibition) [Pinheiro de Carvalho 2003]; Succinic semialdehyde (slight inhibition) [Pinheiro de Carvalho 2003]
Specific activity in Zea mays: 2.9 µmol/min/mg [Pinheiro de Carvalho 2003]
Function in Zea mays: evolution (efficacy of association mapping for dissecting natural variation in primary metabolic pathways, the considerable genetic diversity observed in maize CCM genes underlies heritable phenotypic variation in enzyme activities and can be useful to identify putative functional sites) [Zhang 2010]
Source tissue in Zea mays: scutellum [Pinheiro de Carvalho 2003]
Temperature optimum in Zea mays: 25 °C (assay at) [Pinheiro de Carvalho 2003]
Cloning in Zea mays: DNA and amino acid sequence determination and analysis, genotyping and sequence comparison with the acient ancestor teosinte, Zea mays ssp. Parviglumis, overview [Zhang 2010]
Names used in Zea mays: NAD-ICDH [Pinheiro de Carvalho 2003]; NAD-isocitrate dehydrogenase [Pinheiro de Carvalho 2003]; IDH [Zhang 2010]; NAD-dependent isocitrate dehydrogenase [Zhang 2010]

Protein in Leishmania mexicana: studied in [Giordana 2020]
Natural substrates and products in Leishmania mexicana: DL-isocitrate + NAD+ -> 2-oxoglutarate + CO2 + NADH + H+ [Giordana 2020]
Cofactors in Leishmania mexicana: NAD+ (the enzyme isoform IDH-50 exclusively catalyzes the reduction of NAD+) [Giordana 2020]
Metals and ions in Leishmania mexicana: Mn2+ (Km of 0.002 mM, 0.5 mM used in assay conditions) [Giordana 2020]
KM in Leishmania mexicana: 0.002 mM for DL-isocitrate (at pH 7.4 and 37°C) [Giordana 2020]; 0.05 mM for NAD+ (at pH 7.4 and 37°C) [Giordana 2020]
kcat in Leishmania mexicana: 78.98 s-1 for DL-isocitrate (at pH 7.4 and 37°C) [Giordana 2020]; 84.39 s-1 for NAD+ (at pH 7.4 and 37°C) [Giordana 2020]
kcat/KM in Leishmania mexicana: 1690 mM-1 s-1 for NAD+ (at pH 7.4 and 37°C) [Giordana 2020]; 39500 mM-1 s-1 for DL-isocitrate (at pH 7.4 and 37°C) [Giordana 2020]
Source tissue in Leishmania mexicana: promastigote [Giordana 2020]
Subunits in Leishmania mexicana: x * 46200, calculated from amino acid sequence [Giordana 2020]
pI in Leishmania mexicana: 5.5 (calculated from amino acid sequence) [Giordana 2020]
Cloning in Leishmania mexicana: expressed in Escherichia coli BL21-CodonPlus (DE3) RIL cells [Giordana 2020]
Purification in Leishmania mexicana: Ni-NTA column chromatography and Sephacryl-S200 gel filtration [Giordana 2020]
Names used in Leishmania mexicana: IDH [Giordana 2020]; IDH-50 [Giordana 2020]

Protein in Trypanosoma brucei brucei: studied in [Wang 2017]
Natural substrates and products in Trypanosoma brucei brucei: isocitrate + NAD+ -> 2-oxoglutarate + CO2 + NADH + H+ [Wang 2017]
Substrates and products in Trypanosoma brucei brucei: isocitrate + NAD+ -> 2-oxoglutarate + CO2 + NADH + H+ (the enzyme has considerably high activity with NAD+ compared with NADP+ as electron acceptor) [Wang 2017]; isocitrate + NADP+ -> 2-oxoglutarate + CO2 + NADPH + H+ (the enzyme has considerably high activity with NAD+ compared with NADP+ as electron acceptor) [Wang 2017]
Cofactors in Trypanosoma brucei brucei: NAD+ [Wang 2017]
Metals and ions in Trypanosoma brucei brucei: Mn2+ (0.5 mM used in assay conditions) [Wang 2017]
Specific activity in Trypanosoma brucei brucei: 14.7 µmol/min/mg (with NADP+ as cosubstrate, at pH 8.0, temperature not specified in the publication) [Wang 2017]; 22.1 µmol/min/mg (with NAD+ as cosubstrate, at pH 8.0, temperature not specified in the publication) [Wang 2017]
Localisation in Trypanosoma brucei brucei: peroxisome [Wang 2017]
Subunits in Trypanosoma brucei brucei: homodimer (2 * 60000, His6-SUMO-tagged enzyme, SDS-PAGE) [Wang 2017]
Molecular weight in Trypanosoma brucei brucei: 97500 Da (gel filtration) [Wang 2017]
Crystal structure in Trypanosoma brucei brucei: sitting drop vapor diffusion method, using 100 mM HEPES-NaOH buffer, pH 7.2, 200 mM NaCl and 22% (w/v) PEG6000 [Wang 2017]
Cloning in Trypanosoma brucei brucei: expressed in Escherichia coli BL21star(DE3) cells [Wang 2017]
Purification in Trypanosoma brucei brucei: Ni-NTA agarose column chromatography, and Superdex 200 gel filtration [Wang 2017]
Names used in Trypanosoma brucei brucei: IDH1 [Wang 2017]; NAD+-dependent type 1 IDH [Wang 2017]; type 1 isocitrate dehydrogenase [Wang 2017]

Protein in Chlamydomonas reinhardtii: studied in [Martinez-Rivas 1998]
Natural substrates and products in Chlamydomonas reinhardtii: isocitrate + NAD+ -> 2-oxoglutarate + CO2 + NADH + H+ [Martinez-Rivas 1998]
Cofactors in Chlamydomonas reinhardtii: NAD+ [Martinez-Rivas 1998]
Inhibitors (-) in Chlamydomonas reinhardtii: ADP (10 mM) [Martinez-Rivas 1998]; ATP (10 mM) [Martinez-Rivas 1998]; citrate (10 mM) [Martinez-Rivas 1998]; Cl- (100 mM) [Martinez-Rivas 1998]; I- (100 mM) [Martinez-Rivas 1998]; NADH (competitive inhibitor) [Martinez-Rivas 1998]; NADPH (noncompetitive inhibitor) [Martinez-Rivas 1998]; NO3- (100 mM) [Martinez-Rivas 1998]
Specific activity in Chlamydomonas reinhardtii: 16.6 µmol/min/mg [Martinez-Rivas 1998]
Subunits in Chlamydomonas reinhardtii: octamer (8 * 45000, SDS-PAGE) [Martinez-Rivas 1998]
Molecular weight in Chlamydomonas reinhardtii: 45000 Da (8 * 45000, SDS-PAGE) [Martinez-Rivas 1998]; 320000 Da (gel filtration) [Martinez-Rivas 1998]
Thermal stability in Chlamydomonas reinhardtii: 42 °C (10 min, 50% loss in activity) [Martinez-Rivas 1998]

Protein in Phycomyces blakesleeanus: studied in [Alvarez-Villafane 1996]
Natural substrates and products in Phycomyces blakesleeanus: isocitrate + NAD+ -> 2-oxoglutarate + CO2 + NADH + H+ [Alvarez-Villafane 1996]
Cofactors in Phycomyces blakesleeanus: NAD+ [Alvarez-Villafane 1996]
Metals and ions in Phycomyces blakesleeanus: Mg2+ (required, active substrate is Mg-DL-isocitrate chelate) [Alvarez-Villafane 1996]; Mn2+ (requires divalent cations) [Alvarez-Villafane 1996]
Activators (+) in Phycomyces blakesleeanus: AMP (activates ICDH-1) [Alvarez-Villafane 1996]
Inhibitors (-) in Phycomyces blakesleeanus: NADH (inhibits ICDH-2) [Alvarez-Villafane 1996]
Specific activity in Phycomyces blakesleeanus: 37.5 µmol/min/mg (ICDH-1) [Alvarez-Villafane 1996]; 48.9 µmol/min/mg (ICDH-2) [Alvarez-Villafane 1996]
Subunits in Phycomyces blakesleeanus: octamer (alpha8, 8 * 40500, SDS PAGE, ICDH-1 and ICDH-2) [Alvarez-Villafane 1996]
Molecular weight in Phycomyces blakesleeanus: 40500 Da (alpha8, 8 * 40500, SDS PAGE, ICDH-1 and ICDH-2) [Alvarez-Villafane 1996]; 338000 Da (gel filtration) [Alvarez-Villafane 1996]
pH optimum in Phycomyces blakesleeanus: 7.5-9 [Alvarez-Villafane 1996]
Temperature range in Phycomyces blakesleeanus: 30-60 °C [Alvarez-Villafane 1996]
Stability in Phycomyces blakesleeanus: ICDH-2 is more stable to urea than ICDH-1 [Alvarez-Villafane 1996]

Protein in Mycobacterium tuberculosis: studied in [Hatzopoulos 2008]
Substrates and products in Mycobacterium tuberculosis: D-isocitrate + NAD+ -> 2-oxoglutarate + CO2 + NADH [Hatzopoulos 2008]
Cofactors in Mycobacterium tuberculosis: NAD+ [Hatzopoulos 2008]
Subunits in Mycobacterium tuberculosis: trimer (3 * 83181, calculated from amino acid sequence) [Hatzopoulos 2008]
Molecular weight in Mycobacterium tuberculosis: 83181 Da (3 * 83181, calculated from amino acid sequence) [Hatzopoulos 2008]; 250000 Da (Superose 6 gel filtration) [Hatzopoulos 2008]; 260000 Da (dynamic light scattering) [Hatzopoulos 2008]; 290000 Da (Superdex 200 gel filtration) [Hatzopoulos 2008]
Crystal structure in Mycobacterium tuberculosis: sitting drop vapour diffusion method, using 3-5% (w/v) PEG 20000, 0.1 M MES pH 5.7 and 0.2 M CaCl2 [Hatzopoulos 2008]
Cloning in Mycobacterium tuberculosis: expressed in Escherichia coli BL21(DE3)RP cells [Hatzopoulos 2008]
Purification in Mycobacterium tuberculosis: Hi-Trap chelating column chromatography and Superdex 200 gel filtration [Hatzopoulos 2008]
Names used in Mycobacterium tuberculosis: Icd-2 [Hatzopoulos 2008]; isocitrate dehydrogenase 2 [Hatzopoulos 2008]; Rv0066c [Hatzopoulos 2008]

Protein in Cupriavidus necator: studied in [Glaeser 1972]
Natural substrates and products in Cupriavidus necator: isocitrate + NAD+ -> 2-oxoglutarate + CO2 + NADH + H+ [Glaeser 1972]
Cofactors in Cupriavidus necator: NAD+ [Glaeser 1972]
Inhibitors (-) in Cupriavidus necator: 2-oxoglutarate [Glaeser 1972]; ATP [Glaeser 1972]; glyoxylate (with oxaloacetate, concomitantly added) [Glaeser 1972]; NADH [Glaeser 1972]; pyruvate (with oxaloacetate, concomitantly added, less effective than glyoxylate + oxaloacetate) [Glaeser 1972]
KM in Cupriavidus necator: 0.03 mM for D,L-isocitrate [Glaeser 1972]; 0.3 mM for NAD+ [Glaeser 1972]
Specific activity in Cupriavidus necator: 0.9 µmol/min/mg [Glaeser 1972]
Thermal stability in Cupriavidus necator: 48 °C [Glaeser 1972]

Protein in Solanum lycopersicum: gene SlIDH1 [Sienkiewicz-Porzucek 2010]
Natural substrates and products in Solanum lycopersicum: isocitrate + NAD+ -> 2-oxoglutarate + NADH + H+ + CO2 [Sienkiewicz-Porzucek 2010]
Cofactors in Solanum lycopersicum: NAD+ [Sienkiewicz-Porzucek 2010]
Function in Solanum lycopersicum: reduction of mitochondrial IDH activity has little effect on the relative electron transport or assimilation rates and a minor reduction in the maximum efficiency of PSII [Sienkiewicz-Porzucek 2010]
Localisation in Solanum lycopersicum: mitochondrion [Sienkiewicz-Porzucek 2010]
Source tissue in Solanum lycopersicum: leaf [Sienkiewicz-Porzucek 2010]
Variants in Solanum lycopersicum: transgenic tomato plants expressing the IDH gene in antisense orientation display a mild reduction in the activity of the target enzyme in the leaves but essentially no visible alteration in growth from the wild-type. Fruit size and yield are, however, reduced [Sienkiewicz-Porzucek 2010]
Cloning in Solanum lycopersicum: gene SlIDH1, DNA and amino acid sequence determination and analysis, phylogenetic analysis, expression in antisense orientation in tomato plants [Sienkiewicz-Porzucek 2010]
Names used in Solanum lycopersicum: IDH1 [Sienkiewicz-Porzucek 2010]; mIDH [Sienkiewicz-Porzucek 2010]; mitochondrial NAD-dependent isocitrate dehydrogenase [Sienkiewicz-Porzucek 2010]; NAD-Dependent IDH [Sienkiewicz-Porzucek 2010]

Protein in Methylococcus capsulatus: studied in [Stokke 2007]
Substrates and products in Methylococcus capsulatus: isocitrate + NAD+ -> 2-oxoglutarate + CO2 + NADH + H+ (the enzyme is NAD+-dependent) [Stokke 2007]
KM in Methylococcus capsulatus: 0.0517 mM for isocitrate [Stokke 2007]
Subunits in Methylococcus capsulatus: tetramer (4 * 36340, the clasp-like domain of McIDH is a likely site for tetramerization, calculated from sequence) [Stokke 2007]
Molecular weight in Methylococcus capsulatus: 36340 Da (4 * 36340, the clasp-like domain of McIDH is a likely site for tetramerization, calculated from sequence) [Stokke 2007]; 145000 Da (gel filtration) [Stokke 2007]
Temperature optimum in Methylococcus capsulatus: 55-60 °C [Stokke 2007]
Thermal stability in Methylococcus capsulatus: 70 °C (apparent midpoint melting temperature) [Stokke 2007]
Cloning in Methylococcus capsulatus: cloned and overexpressed in Escherichia coli [Stokke 2007]
Names used in Methylococcus capsulatus: McIDH [Stokke 2007]

Protein in Locusta sp.: studied in [Alp 1976]
Natural substrates and products in Locusta sp.: isocitrate + NAD+ -> 2-oxoglutarate + CO2 + NADH + H+ [Alp 1976]
Cofactors in Locusta sp.: NAD+ [Alp 1976]
Inhibitors (-) in Locusta sp.: Ca2+ [Alp 1976]
Source tissue in Locusta sp.: muscle (flight muscle) [Alp 1976]
pH optimum in Locusta sp.: 7-7.2 [Alp 1976]; 7.5 [Alp 1976]
Temperature optimum in Locusta sp.: 25 °C (assay condition) [Alp 1976]
Stability in Locusta sp.: 20 h in medium containing ADP [Alp 1976]

Protein in Lepas anatifera / Oryctes rhinoceros / Periplaneta americana / Sarcophaga barbata / waterbug: studied in [Alp 1976]
Natural substrates and products in Lepas anatifera / Oryctes rhinoceros / Periplaneta americana / Sarcophaga barbata / waterbug: isocitrate + NAD+ -> 2-oxoglutarate + CO2 + NADH + H+ [Alp 1976]
Cofactors in Lepas anatifera / Oryctes rhinoceros / Periplaneta americana / Sarcophaga barbata / waterbug: NAD+ [Alp 1976]
Inhibitors (-) in Lepas anatifera / Oryctes rhinoceros / Periplaneta americana / Sarcophaga barbata / waterbug: Ca2+ [Alp 1976]
Source tissue in Lepas anatifera / Oryctes rhinoceros / Periplaneta americana / Sarcophaga barbata / waterbug: muscle (flight muscle) [Alp 1976]
pH optimum in Lepas anatifera / Oryctes rhinoceros / Periplaneta americana / Sarcophaga barbata / waterbug: 7.5 [Alp 1976]
Temperature optimum in Lepas anatifera / Oryctes rhinoceros / Periplaneta americana / Sarcophaga barbata / waterbug: 25 °C (assay condition) [Alp 1976]
Stability in Lepas anatifera / Oryctes rhinoceros / Periplaneta americana / Sarcophaga barbata / waterbug: 20 h in medium containing ADP [Alp 1976]

Protein in Ovis aries: studied in [Alp 1976]
Natural substrates and products in Ovis aries: isocitrate + NAD+ -> 2-oxoglutarate + CO2 + NADH + H+ [Alp 1976]
Cofactors in Ovis aries: NAD+ [Alp 1976]
Inhibitors (-) in Ovis aries: Ca2+ [Alp 1976]
Source tissue in Ovis aries: muscle (flight muscle) [Alp 1976]
pH optimum in Ovis aries: 8.1 (vertebrate muscle) [Alp 1976]
Temperature optimum in Ovis aries: 25 °C (assay condition) [Alp 1976]
Stability in Ovis aries: 20 h in medium containing ADP [Alp 1976]

Protein in Candida tropicalis: studied in [Nabeshima 1977]
Natural substrates and products in Candida tropicalis: isocitrate + NAD+ -> 2-oxoglutarate + CO2 + NADH + H+ [Nabeshima 1977]
Cofactors in Candida tropicalis: NAD+ [Nabeshima 1977]
Inhibitors (-) in Candida tropicalis: glyoxylate [Nabeshima 1977]
Specific activity in Candida tropicalis: 21300 µmol/min/mg [Nabeshima 1977]
Localisation in Candida tropicalis: mitochondrion [Nabeshima 1977]
pH optimum in Candida tropicalis: 8.1-8.3 [Nabeshima 1977]
Temperature optimum in Candida tropicalis: 30 °C [Nabeshima 1977]

Protein in Pseudomonas sp.: W 6 [Hoffmann 1980]
Natural substrates and products in Pseudomonas sp.: isocitrate + NAD+ -> 2-oxoglutarate + CO2 + NADH + H+ [Hoffmann 1980]
Cofactors in Pseudomonas sp.: NAD+ [Hoffmann 1980]
Inhibitors (-) in Pseudomonas sp.: ATP [Hoffmann 1980]; NADH [Hoffmann 1980]
KM in Pseudomonas sp.: 0.25 mM for NAD+ [Hoffmann 1980]
pH optimum in Pseudomonas sp.: 8.3 [Hoffmann 1980]
Temperature optimum in Pseudomonas sp.: 30 °C [Hoffmann 1980]

References:
[Glaeser 1972] Glaeser, H.; Schlegel, H.G. NADP- und NAD-spezifische dehydrogenase in Hydrogenomas eutropha stamm H 16 (1972), Arch. Microbiol., 86, 327-337.
[Alp 1976] Alp, P.R.; Newsholme, E.A.; Zammit, V.A. Activities of citrate synthase and NAD+-linked and NADP+-linked isocitrate dehydrogenase in muscle from vertebrates and invertebrates (1976), Biochem. J., 154, 689-700.
[Nabeshima 1977] Nabeshima, S.; Ishiyama, S.; Tanaka, A.; Fukui, S. Partial purification and some kinetic properties of NAD-linked and NADP-linked isocitrate dehydrogenase from Candida tropicalis (1977), Agric. Biol. Chem., 41, 509-516.
[Hoffmann 1980] Hoffmann, K.H.; Babel, W. Regulation of NAD+- and NADP+-linked isocitrate dehydrogenase in the obligate methylotrophic bacterium Pseudomonas W6 (1980), Z. Allg. Mikrobiol., 20, 399-404.
[Martinez-Rivas 1998] Martinez-Rivas, J.M.; Vega, J.M. Purification and characterization of NAD-isocitrate dehydrogenase from Chlamydomonas reinhardtii (1998), Plant Physiol., 118, 249-255.
[Alvarez-Villafane 1996] Alvarez-Villafane, E.; Soler, J.; del Valle, P.; Busto, F.; de Arriaga, D. Two NAD+-dependent isocitrate dehydrogenase forms in Phycomyces blakesleeanus. Induction in response to acetate growth and characterization, kinetics, and regulation of both enzyme forms (1996), Biochemistry, 35, 4741-4752.
[Hurley 1996] Hurley, J.H.; Chen, R.; Dean, A.M. Determinants of cofactor specificity in isocitrate dehydrogenase: structure of an engineered NADP+ to NAD+ specificity-reversal mutant (1996), Biochemistry, 35, 5670-5678.
[Pinheiro de Carvalho 2003] Pinheiro de Carvalho, M.A.A.; Popova, T.N.; Dos Santos, T.M.M.; Zherebtsov, N.A. Effect of metabolites of gamma-aminobutyric shunt on activities of NAD- and NADP-isocitrate dehydrogenases and aconitate hydratase from higher plants (2003), Biol. Bull., 30, 236-242.
[Miyazaki 2005] Miyazaki, K. Bifunctional isocitrate-homoisocitrate dehydrogenase: a missing link in the evolution of beta-decarboxylating dehydrogenase (2005), Biochem. Biophys. Res. Commun., 331, 341-346.
[Watanabe 2005] Watanabe, S.; Yasutake, Y.; Tanaka, I.; Takada, Y. Elucidation of stability determinants of cold-adapted monomeric isocitrate dehydrogenase from a psychrophilic bacterium, Colwellia maris, by construction of chimeric enzymes (2005), Microbiology, 151, 1083-1094.
[Rodriguez-Arnedo 2005] Rodriguez-Arnedo, A.; Camacho, M.; Llorca, F.; Bonete, M.J. Complete reversal of coenzyme specificity of isocitrate dehydrogenase from Haloferax volcanii (2005), Protein J., 24, 259-266.
[Kalinina 2006] Kalinina, O.V.; Gelfand, M.S. Amino acid residues that determine functional specificity of NADP- and NAD-dependent isocitrate and isopropylmalate dehydrogenases (2006), Proteins, 64, 1001-1009.
[Stokke 2007] Stokke, R.; Madern, D.; Fedoy, A.; Karlsen, S.; Birkeland, N.; Steen, I.H. Biochemical characterization of isocitrate dehydrogenase from Methylococcus capsulatus reveals a unique NAD+-dependent homotetrameric enzyme (2007), Arch. Microbiol., 187, 361-370.
[Hatzopoulos 2008] Hatzopoulos, G.N.; Kefala, G.; Mueller-Dieckmann, J. Cloning, expression, purification, crystallization and preliminary X-ray crystallographic analysis of isocitrate dehydrogenase 2 (Rv0066c) from Mycobacterium tuberculosis (2008), Acta Crystallogr. Sect. F, 64, 1139-1142.
[Sienkiewicz-Porzucek 2010] Sienkiewicz-Porzucek, A.; Sulpice, R.; Osorio, S.; Krahnert, I.; Leisse, A.; Urbanczyk-Wochniak, E.; Hodges, M.; Fernie, A.R.; Nunes-Nesi, A. Mild reductions in mitochondrial NAD-dependent isocitrate dehydrogenase activity result in altered nitrate assimilation and pigmentation but do not impact growth (2010), Mol. Plant, 3, 156-173.
[Zhang 2010] Zhang, N.; Gur, A.; Gibon, Y.; Sulpice, R.; Flint-Garcia, S.; McMullen, M.D.; Stitt, M.; Buckler, E.S. Genetic analysis of central carbon metabolism unveils an amino acid substitution that alters maize NAD-dependent isocitrate dehydrogenase activity (2010), PLoS ONE, 5, e9991.
[Wang 2015] Wang, P.; Lv, C.; Zhu, G. Novel type II and monomeric NAD+ specific isocitrate dehydrogenases: phylogenetic affinity, enzymatic characterization, and evolutionary implication (2015), Sci. Rep., 5, 9150.
[Yang 2014] Yang, C.; Fan, J.; Zhuang, Z.; Fang, Y.; Zhang, Y.; Wang, S. The role of NAD+-dependent isocitrate dehydrogenase 3 subunit alpha in AFB1 induced liver lesion (2014), Toxicol. Lett., 224, 371-379.
[Giordana 2020] Giordana, L.; Nowicki, C. Two phylogenetically divergent isocitrate dehydrogenases are encoded in Leishmania parasites. Molecular and functional characterization of Leishmania mexicana isoenzymes with specificity towards NAD+ and NADP+ (2020), Mol. Biochem. Parasitol., 240, 111320 .
[Armingol 2018] Armingol, E.; Tobar, E.; Cabrera, R. Understanding the impact of the cofactor swapping of isocitrate dehydrogenase over the growth phenotype of Escherichia coli on acetate by using constraint-based modeling (2018), PLoS ONE, 13, e0196182 .
[Wang 2017] Wang, X.; Inaoka, D.K.; Shiba, T.; Balogun, E.O.; Allmann, S.; Watanabe, Y.I.; Boshart, M.; Kita, K.; Harada, S. Expression, purification, and crystallization of type 1 isocitrate dehydrogenase from Trypanosoma brucei (2017), Protein Expr. Purif., 138, 56-62 .